NLRC3 (NLR family, CARD domain containing 3)
Signalling relations curated in SPIKE. Organism: Homo sapiens.

- Upstream: CREB1 activates (+) NLRC3 by transcription regulation. CREB1 TF target genes [Sherman 2010, PMID 20864035]
- Interacts with: ELF3 (IP) [PMID 17353931]